AMMECR1 (Alport syndrome, mental retardation, midface hypoplasia and elliptocytosis chromosomal region gene 1)
Signalling relations curated in SPIKE. Organism: Homo sapiens.

Upstream: MYC activates (+) AMMECR1 by transcription regulation. MYC putative target genes [Zeller 2006, PMID 17093053]